Folr1 (MGI:MGI:95568)
Organism: Mus musculus
Type: Gene Ontology causal activity model

Annotated activities:
- Folr1 has folic acid binding [author statement supported by traceable reference: PMID 11111049]
- Folr1 has folic acid receptor activity [author statement supported by traceable reference: PMID 11111049]
- Folr1 acts causally upstream of or within folic acid metabolic process [mutant phenotype: PMID 12854656]
- Folr1 acts causally upstream of or within post-translational protein targeting to endoplasmic reticulum membrane [author statement supported by traceable reference: PMID 11111049]
- Folr1 has signaling receptor activity [author statement supported by traceable reference: PMID 11111049]
Other statements:
- Folr1 (located in membrane) [author statement supported by traceable reference: PMID 11111049]